A human disease entry

[Genes]
(BCYM3) TRPV4 (transient receptor potential cation channel subfamily V member 4)
(BCYM4) PAPSS2 (3'-phosphoadenosine 5'-phosphosulfate synthase 2)

The disease described above: Brachyolmia
KEGG disease H00522
Category: Congenital malformation

Brachyolmia (BCYM) is a heterogeneous group of skeletal dysplasias that primarily affects the spine. To date, four types of brachyolmia are known. Mutations in the TRPV4, a calcium-permeable nonselective cation channel, have been identified in an autosomal dominant form of brachyolmia (BCYM3). And it has been reported that PAPSS2 mutations cause autosomal recessive brachyolmia (BCRM4).

[Subgroups]
Autosomal dominant brachyolmia
Spondyloepiphyseal dysplasia, Pakistani type

[Classification]
Human diseases in ICD-11 classification > 20 Developmental anomalies > Multiple developmental anomalies or syndromes > LD24  Syndromes with skeletal anomalies as a major feature

[Cross-references]
ICD-11: LD24.5Y
MeSH: C537099 C562963
OMIM: 271530 113500

[References]
Shohat M et al. Brachyolmia: radiographic and genetic evidence of heterogeneity. Am J Med Genet 33:209-19 (1989) PMID:2669482
Grigelioniene G et al. Autosomal dominant brachyolmia in a large Swedish family: phenotypic spectrum and natural course. Am J Med Genet A 164A:1635-41 (2014) doi:10.1002/ajmg.a.36502
Miyake N et al. PAPSS2 mutations cause autosomal recessive brachyolmia. J Med Genet 49:533-8 (2012) doi:10.1136/jmedgenet-2012-101039
